OptFlux repository model iFF708: Nicotinic acid synthesis from TRP
Organism: an organism that the file does not name
13 reactions.

1. Purine nucleoside phosphorylase (PNP1_10)
   adenosine + phosphate <-> alpha-D-ribose 1-phosphate + adenine  (mitochondria)

2. Purine nucleoside phosphorylase (PNP1_11)
   guanosine + phosphate <-> alpha-D-ribose 1-phosphate + guanine  (mitochondria)

3. Nicotinamide-nucleotide adenylyltransferase 1 (NMA1_3)
   nicotinamide mononucleotide + ATP -> diphosphate + NAD(+)  (mitochondria)

4. ATP-NADH kinase (YEF1_2)
   ATP + NAD(+) -> NADP(+) + ADP  (mitochondria)

5. NADP phosphatase (U105_)
   NADP(+) -> NAD(+) + phosphate  (mitochondria)

6. NADH kinase POS5, mitochondrial (POS5_2)
   ATP + NAD(+) -> NADP(+) + ADP  (mitochondria)

7. NAD(+) kinase (UTR1_2)
   ATP + NAD(+) -> NADP(+) + ADP  (mitochondria)

8. NAD+ nucleosidase, mitochondrial (U106_)
   NAD(+) -> nicotinamide + 5-deoxy-D-ribofuranos-5-yl-ADP  (mitochondria)

9. Nicotinamidase (PNC1_2)
   nicotinamide <-> nicotinate + NH3  (mitochondria)

10. Nicotinate phosphoribosyltransferase (NPT1_2)
   5-phospho-alpha-D-ribose 1-diphosphate + nicotinate -> diphosphate + nicotinate D-ribonucleotide  (mitochondria)

11. Nicotinamide-nucleotide adenylyltransferase 1 (NMA1_2)
   nicotinate D-ribonucleotide + ATP -> diphosphate + deamido-NAD(+)  (mitochondria)

12. Glutamine-dependent NAD(+) synthetase (QNS1_2)
   ATP + NH3 + deamido-NAD(+) -> diphosphate + AMP + NAD(+)  (mitochondria)

13. Nicotinate-nucleotide pyrophosphorylase [carboxylating] (QPT1_2)
   5-phospho-alpha-D-ribose 1-diphosphate + quinolinate -> diphosphate + nicotinate D-ribonucleotide + CO2  (mitochondria)